ReAsH-EDT2 compound
Homo sapiens, Comparative Toxicogenomics Database, MeSH C454115

ReAsH-EDT2 compound binds to protein:
- PML (PMID 20378816)

Interactions in context:
- ReAsH-EDT2 compound promotes the reaction [PML protein binds to PML protein] (PMID 20378816)
